naphthalene 1,2-dioxygenase (EC 1.14.12.12): catalytic mechanism

The naphthalene dioxygenase (NDO) multicomponent enzyme system catalyses the incorporation of both atoms of molecular oxygen into naphthalene to form cis-naphthalene dihydrodiol. The enzyme comprises an NADH binding reductase, a Rieske feredoxin, and a oxygenase component. All three units contain [2Fe-2S] clusters. NDO is a member of the ring-hydroxylating dioxygenase (RHD) family of bacterial enzymes that play a critical role in the degradation of aromatic compounds.
Reference protein: Naphthalene 1,2-dioxygenase system, large oxygenase component, ndoB (P0A110) of Pseudomonas putida (Arthrobacter siderocapsulatus); Naphthalene 1,2-dioxygenase system, small oxygenase component, ndoC (P0A112) of Pseudomonas putida (Arthrobacter siderocapsulatus)
Reaction: hydron (CHEBI:15378) + NADH(2-) (CHEBI:57945) + naphthalene (CHEBI:16482) + dioxygen (CHEBI:15379) => (1R,2S)-1,2-dihydronaphthalene-1,2-diol (CHEBI:44343) + NAD(1-) (CHEBI:57540)

Mechanism proposal 1 (rating 3 of 3): NAD initiates a hydride transfer to the FAD cofactor, which then undergoes a rearrangement to transfer a single electron to the final of three iron-sulfur clusters. This electron is then transferred to a dixygen molecule via a three residue relay (His104, Asp205 and His208). The peroxo group formed then attacks the naphthalene substrate in a nucleophilic addition that causes the double bond to attack the peroxo group, cleaving the O-O bond and forming the epoxide intermediate. This intermediate then collapses in a heterolysis resulting in a carbocation and anioinc oxygen bound to the Fe(III) centre. The iron-bound hydroxide group attacks the carbocation in a coordination reaction. The second electron transfer is initiated by the deprotonation of the FAD and occurs in the same manner as the first. In the final step of the reaction the cis-1,2-dihydronaphthalene-1,2-diol product deprotonates a water molecule and de-coordinates from the Fe(II) centre.
Step 1. NAD initiates a hydride transfer to the FAD cofactor.
Step 2. FAD undergoes a double bond rearrangement that results in the transfer of a single electron from the FAD to one of the iron-sulfur clusters. This then initiates an electron relay through a second iron-sulfur cluster to a third.
Step 3. The electron is transferred from the final iron-sulfur cluster to a dioxygen molecule, which also accepts a second electron from another Fe(II) centre, and deprotonates a water molecule.
Step 4. The peroxo group attacks the naphthalene substrate in a nucleophilic addition that causes the double bond to attack the peroxo group, cleaving the O-O bond and forming the epoxide intermediate.
Step 5. The epoxide intermediate collapses in a heterolysis resulting in a carbocation and anioinc oxygen bound to the Fe(III) centre.
Step 6. The iron-bound hydroxide group attacks the carbocation in a coordination reaction.
Step 7. An unidentified base deprotonates the FAD, initiating a single electron transfer to the one of the iron-sulfur clusters. This then initiates an electron relay through a second iron-sulfur cluster to a third.
Step 8. The electron is transferred from the final iron-sulfur cluster to the Fe(III) centre
Step 9. The cis-1,2-dihydronaphthalene-1,2-diol product deprotonates a water molecule and de-coordinates from the Fe(II) centre.
Chemical components: coordination, intermediate terminated, aromatic bimolecular nucleophilic addition, electron transfer, radical formation, cofactor used, heterolysis, intermediate formation, decoordination from a metal ion, rate-determining step, proton transfer, bimolecular nucleophilic addition, native state of cofactor regenerated, overall product formed, bimolecular nucleophilic substitution, hydride transfer, coordination to a metal ion, redox reaction, electron relay, overall reactant used, aromatic unimolecular elimination by the conjugate base, native state of enzyme regenerated
References: Crystal Structure of Naphthalene Dioxygenase: Side-on Binding of Dioxygen to Iron (PMID:12586937); Structure of an aromatic-ring-hydroxylating dioxygenase – naphthalene 1,2-dioxygenase (PMID:9634695); A theoretical study of the cis -dihydroxylation mechanism in naphthalene 1,2-dioxygenase (PMID:15042436); Hydrogen Peroxide-coupled cis-Diol Formation Catalyzed by Naphthalene 1,2-Dioxygenase (PMID:12403773); Substrate binding site of naphthalene 1,2-dioxygenase: functional implications of indole binding. (PMID:10669618); Electron Transport in a Dioxygenase-Ferredoxin Complex: Long Range Charge Coupling between the Rieske and Non-Heme Iron Center. (PMID:27656882); Structural insight into the substrate- and dioxygen-binding manner in the catalytic cycle of rieske nonheme iron oxygenase system, carbazole 1,9a-dioxygenase. (PMID:22727022); Aspartate 205 in the catalytic domain of naphthalene dioxygenase is essential for activity. (PMID:10074076); Catalytic strategies of the non-heme iron dependent oxygenases and their roles in plant biology. (PMID:27015291); Mechanism and Catalytic Diversity of Rieske Non-Heme Iron-Dependent Oxygenases. (PMID:24244885)

Catalytic residues:
- His104 (His104 in PDB 1ndo chain A, CATH 2.102.10.10): single electron acceptor, single electron donor, single electron relay
- Asp205 (Asp205 in PDB 1ndo chain E, CATH 3.90.380.10): single electron acceptor, single electron donor, single electron relay
- His208 (His208 in PDB 1ndo chain E, CATH 3.90.380.10): metal ligand, single electron acceptor, single electron donor, single electron relay
- His213 (His213 in PDB 1ndo chain E, CATH 3.90.380.10): metal ligand
- Asp362 (Asp362 in PDB 1ndo chain E, CATH 3.90.380.10): metal ligand
